Organism: Homo sapiens

Steps:

Step 1: Hydrolysis
Equation: GTP → GDP
Takes place in: extrinsic component of cytoplasmic side of plasma membrane
Enzyme or catalyst: G alpha i [integral component of plasma membrane]
Regulated by: RGS
Where:
  G alpha i: any of GNAI1, GNAI2
  RGS: any of RGS1, RGS17, RGS20, RGS12, RGS13, RGS16, RGS5, RGS3, RGS19, RGS8, RGS4, RGS14, RGS9, RGS2, RGS10, RGS11, RGS18, RGS7, RGS6
References, PMID: 8774883

Participating genes (21): GNAI1, GNAI2, RGS1, RGS10, RGS11, RGS12, RGS13, RGS14, RGS16, RGS17, RGS18, RGS19, RGS2, RGS20, RGS3, RGS4, RGS5, RGS6, RGS7, RGS8, RGS9

These steps make up the pathway: Negative regulation of (G alpha i GDP-GTP exchange signaling) ( GPCR signaling (pertussis toxin) )
INOH (Pathway Commons 12) P103

References, PMID: 8774883